Pathway: L-valine biosynthesis
Organism: Ignicoccus hospitalis (strain KIN4/I / DSM 18386 / JCM 14125)

Class: Amino-acid biosynthesis

Sub-pathway: L-valine from pyruvate
Step 3 of 4: Dihydroxy-acid dehydratase, gene ilvD (Igni_0961), UniProt A8AB39, EC 4.2.1.9
  (2R)-2,3-dihydroxy-3-methylbutanoate => 3-methyl-2-oxobutanoate + H2O [RHEA:24809]
  (2R,3R)-2,3-dihydroxy-3-methylpentanoate => (S)-3-methyl-2-oxopentanoate + H2O [RHEA:27694]
  Cofactors: [2Fe-2S] cluster, Mg(2+)
  Evidence for the pathway: by sequence model
